iEC55989_1330: Translation
Organism: Escherichia coli 55989
1 reaction and 1 gene.

1. Pseudouridylate synthase
   2 H+ + Alpha-D-Ribose 5-phosphate + Uracil → H2O + Pseudouridine 5 phosphate C9H11N2O9P  (cytosol)
   Genes: rluD [EC55989_2885]
   MetaNetX MNXR103310